Regulon: Lysine regulon
Organism: Staphylococcus haemolyticus JCSC1435
Source: RegPrecise 3
Regulator type: RNA regulatory element
Size: 9 genes in 2 operons
Method: comparative genomics reconstruction; positions are relative to the first gene's start codon
Biological process: Lysine biosynthesis
Effector: Lysine
Regulator family: RF00168
Regulog: Lysine - Staphylococcaceae

Regulated operons:
- lysP. Element: AAAGAGTTAGAGGTT... at -334 (score 112.6). Genes: lysP (SH1244): Lysine-specific permease.
- lysC-asd-dapA-dapB-dapD-dapL-dapX-lysA. Element: AAGAAATTGATGAGG... at -259 (score 103.2). Genes: lysC (SH1518): Aspartokinase (EC 2.7.2.4); asd (SH1517): Aspartate-semialdehyde dehydrogenase (EC 1.2.1.11); dapA (SH1516): Dihydrodipicolinate synthase (EC 4.2.1.52); dapB (SH1515): Dihydrodipicolinate reductase (EC 1.3.1.26); dapD (SH1514): 2,3,4,5-tetrahydropyridine-2,6-dicarboxylate N-acetyltransferase (EC 2.3.1.89); dapL (SH1513): N-acetyl-L,L-diaminopimelate deacetylase (EC 3.5.1.47); dapX (SH1512): Diaminopimelate epimerase alternative form predicted for S.aureus (EC 5.1.1.7); lysA (SH1511): Diaminopimelate decarboxylase (EC 4.1.1.20).
